Molecular mechanism of FAN-induced colon cancer inhibition via the EGFR-SRC-PI3K/AKT signalling pathway
Fangchinoline exerts antitumour activity by suppressing the EGFR-PI3K/AKT signalling pathway in colon adenocarcinoma. Fengqi Jiang, et al. Oncol Rep. 2021 Jan;45(1):139-150. PMC7709815, F6

Molecular mechanism of FAN-induced colon cancer inhibition via the EGFR-SRC-PI3K/AKT signalling pathway. FAN, fangchinoline; EGFR, epidermal growth factor receptor; SRC, proto-oncogene tyrosine-protein kinase Src; PI3K, phosphoinositide 3-kinase; EMT, epithelial-mesenchymal transition.
